Curated chemical-gene interactions, Comparative Toxicogenomics Database (part 2 of 5)
Organism: Boreogadus saida

- [Benzo(a)pyrene co-treated with the compound] results in decreased expression of COLQ mRNA (PMID 34015484)
- [Benzo(a)pyrene co-treated with the compound] results in decreased expression of COMT mRNA (PMID 34015484)
- [Benzo(a)pyrene co-treated with the compound] results in increased expression of COPS2 mRNA (PMID 34015484)
- [Benzo(a)pyrene co-treated with the compound] results in increased expression of COPZ2 mRNA (PMID 34015484)
- [Benzo(a)pyrene co-treated with the compound] results in decreased expression of COQ8A mRNA (PMID 34015484)
- [Benzo(a)pyrene co-treated with the compound] results in decreased expression of CORO1B mRNA (PMID 34015484)
- [Benzo(a)pyrene co-treated with the compound] results in decreased expression of CORO2A mRNA (PMID 34015484)
- [Benzo(a)pyrene co-treated with the compound] results in decreased expression of CPEB3 mRNA (PMID 34015484)
- [Benzo(a)pyrene co-treated with the compound] results in increased expression of CPLX4 mRNA (PMID 34015484)
- [Benzo(a)pyrene co-treated with the compound] results in decreased expression of CPN1 mRNA (PMID 34015484)
- [Benzo(a)pyrene co-treated with the compound] results in decreased expression of CPN2 mRNA (PMID 34015484)
- [Benzo(a)pyrene co-treated with the compound] results in decreased expression of CPNE3 mRNA (PMID 34015484)
- [Benzo(a)pyrene co-treated with the compound] results in increased expression of CPSF3 mRNA (PMID 34015484)
- [Benzo(a)pyrene co-treated with the compound] results in increased expression of CPT1B mRNA (PMID 34015484)
- [Benzo(a)pyrene co-treated with the compound] results in decreased expression of CRACR2A mRNA (PMID 34015484)
- [Benzo(a)pyrene co-treated with the compound] results in decreased expression of CRACR2B mRNA (PMID 34015484)
- [Benzo(a)pyrene co-treated with the compound] results in decreased expression of CRAT mRNA (PMID 34015484)
- [Benzo(a)pyrene co-treated with the compound] results in increased expression of CREM mRNA (PMID 34015484)
- [Benzo(a)pyrene co-treated with the compound] results in decreased expression of CRTC3 mRNA (PMID 34015484)
- [Benzo(a)pyrene co-treated with the compound] results in increased expression of CSK mRNA (PMID 34015484)
- [Benzo(a)pyrene co-treated with the compound] results in increased expression of CSRP1 mRNA (PMID 34015484)
- [Benzo(a)pyrene co-treated with the compound] results in decreased expression of CTBP2 mRNA (PMID 34015484)
- [Benzo(a)pyrene co-treated with the compound] results in increased expression of CTHRC1 mRNA (PMID 34015484)
- [Benzo(a)pyrene co-treated with the compound] results in decreased expression of CTNNAL1 mRNA (PMID 34015484)
- [Benzo(a)pyrene co-treated with the compound] results in increased expression of CTTNBP2NL mRNA (PMID 34015484)
- [Benzo(a)pyrene co-treated with the compound] results in increased expression of CUBN mRNA (PMID 34015484)
- [Benzo(a)pyrene co-treated with the compound] results in increased expression of CYB5B mRNA (PMID 34015484)
- [Benzo(a)pyrene co-treated with the compound] results in increased expression of CYCS mRNA (PMID 34015484)
- [Benzo(a)pyrene co-treated with the compound] results in increased expression of CYP11B1 mRNA (PMID 34015484)
- [Benzo(a)pyrene co-treated with the compound] results in increased expression of CYP1A1 mRNA (PMID 34015484)
- [Benzo(a)pyrene co-treated with the compound] results in increased expression of CYP1B1 mRNA (PMID 34015484)
- [Benzo(a)pyrene co-treated with the compound] results in increased expression of CYP21A2 mRNA (PMID 34015484)
- [Benzo(a)pyrene co-treated with the compound] results in decreased expression of CYP24A1 mRNA (PMID 34015484)
- [Benzo(a)pyrene co-treated with the compound] results in increased expression of CYP2C8 mRNA (PMID 34015484)
- [Benzo(a)pyrene co-treated with the compound] results in decreased expression of CYP2W1 mRNA (PMID 34015484)
- [Benzo(a)pyrene co-treated with the compound] results in decreased expression of CYP46A1 mRNA (PMID 34015484)
- [Benzo(a)pyrene co-treated with the compound] results in decreased expression of CYP4V2 mRNA (PMID 34015484)
- [Benzo(a)pyrene co-treated with the compound] results in decreased expression of CYP4Z1 mRNA (PMID 34015484)
- [Benzo(a)pyrene co-treated with the compound] results in increased expression of CYP51A1 mRNA (PMID 34015484)
- [Benzo(a)pyrene co-treated with the compound] results in decreased expression of CYP7A1 mRNA (PMID 34015484)
- [Benzo(a)pyrene co-treated with the compound] results in increased expression of CYTL1 mRNA (PMID 34015484)
- [Benzo(a)pyrene co-treated with the compound] results in increased expression of DACH1 mRNA (PMID 34015484)
- [Benzo(a)pyrene co-treated with the compound] results in decreased expression of DCAF6 mRNA (PMID 34015484)
- [Benzo(a)pyrene co-treated with the compound] results in increased expression of DCBLD2 mRNA (PMID 34015484)
- [Benzo(a)pyrene co-treated with the compound] results in increased expression of DCHS2 mRNA (PMID 34015484)
- [Benzo(a)pyrene co-treated with the compound] results in increased expression of DCLK1 mRNA (PMID 34015484)
- [Benzo(a)pyrene co-treated with the compound] results in decreased expression of DCX mRNA (PMID 34015484)
- [Benzo(a)pyrene co-treated with the compound] results in decreased expression of DDHD2 mRNA (PMID 34015484)
- [Benzo(a)pyrene co-treated with the compound] results in decreased expression of DENND3 mRNA (PMID 34015484)
- [Benzo(a)pyrene co-treated with the compound] results in decreased expression of DERA mRNA (PMID 34015484)
- [Benzo(a)pyrene co-treated with the compound] results in decreased expression of DEXI mRNA (PMID 34015484)
- [Benzo(a)pyrene co-treated with the compound] results in decreased expression of DGAT1 mRNA (PMID 34015484)
- [Benzo(a)pyrene co-treated with the compound] results in decreased expression of DGAT2 mRNA (PMID 34015484)
- [Benzo(a)pyrene co-treated with the compound] results in decreased expression of DGKH mRNA (PMID 34015484)
- [Benzo(a)pyrene co-treated with the compound] results in increased expression of DHCR24 mRNA (PMID 34015484)
- [Benzo(a)pyrene co-treated with the compound] results in increased expression of DHRS3 mRNA (PMID 34015484)
- [Benzo(a)pyrene co-treated with the compound] results in decreased expression of DIABLO mRNA (PMID 34015484)
- [Benzo(a)pyrene co-treated with the compound] results in increased expression of DIO1 mRNA (PMID 34015484)
- [Benzo(a)pyrene co-treated with the compound] results in decreased expression of DIO2 mRNA (PMID 34015484)
- [Benzo(a)pyrene co-treated with the compound] results in decreased expression of DIP2C mRNA (PMID 34015484)
- [Benzo(a)pyrene co-treated with the compound] results in decreased expression of DLG2 mRNA (PMID 34015484)
- [Benzo(a)pyrene co-treated with the compound] results in decreased expression of DLGAP4 mRNA (PMID 34015484)
- [Benzo(a)pyrene co-treated with the compound] results in decreased expression of DLL1 mRNA (PMID 34015484)
- [Benzo(a)pyrene co-treated with the compound] results in decreased expression of DLL4 mRNA (PMID 34015484)
- [Benzo(a)pyrene co-treated with the compound] results in increased expression of DNAH10 mRNA (PMID 34015484)
- [Benzo(a)pyrene co-treated with the compound] results in decreased expression of DNAI3 mRNA (PMID 34015484)
- [Benzo(a)pyrene co-treated with the compound] results in increased expression of DNAJC12 mRNA (PMID 34015484)
- [Benzo(a)pyrene co-treated with the compound] results in increased expression of DNAJC25-GNG10 mRNA (PMID 34015484)
- [Benzo(a)pyrene co-treated with the compound] results in increased expression of DNAJC30 mRNA (PMID 34015484)
- [Benzo(a)pyrene co-treated with the compound] results in decreased expression of DNASE2B mRNA (PMID 34015484)
- [Benzo(a)pyrene co-treated with the compound] results in increased expression of DNHD1 mRNA (PMID 34015484)
- [Benzo(a)pyrene co-treated with the compound] results in decreased expression of DNM2 mRNA (PMID 34015484)
- [Benzo(a)pyrene co-treated with the compound] results in increased expression of DOCK10 mRNA (PMID 34015484)
- [Benzo(a)pyrene co-treated with the compound] results in decreased expression of DOCK11 mRNA (PMID 34015484)
- [Benzo(a)pyrene co-treated with the compound] results in decreased expression of DOCK7 mRNA (PMID 34015484)
- [Benzo(a)pyrene co-treated with the compound] results in decreased expression of DORIP1 mRNA (PMID 34015484)
- [Benzo(a)pyrene co-treated with the compound] results in increased expression of DPF3 mRNA (PMID 34015484)
- [Benzo(a)pyrene co-treated with the compound] results in decreased expression of DPY19L2 mRNA (PMID 34015484)
- [Benzo(a)pyrene co-treated with the compound] results in decreased expression of DPYD mRNA (PMID 34015484)
- [Benzo(a)pyrene co-treated with the compound] results in decreased expression of DPYS mRNA (PMID 34015484)
- [Benzo(a)pyrene co-treated with the compound] results in decreased expression of DSG3 mRNA (PMID 34015484)
- [Benzo(a)pyrene co-treated with the compound] results in decreased expression of DSP mRNA (PMID 34015484)
- [Benzo(a)pyrene co-treated with the compound] results in decreased expression of DSTYK mRNA (PMID 34015484)
- [Benzo(a)pyrene co-treated with the compound] results in decreased expression of DTNA mRNA (PMID 34015484)
- [Benzo(a)pyrene co-treated with the compound] results in increased expression of DTWD1 mRNA (PMID 34015484)
- [Benzo(a)pyrene co-treated with the compound] results in increased expression of DUSP14 mRNA (PMID 34015484)
- [Benzo(a)pyrene co-treated with the compound] results in decreased expression of DUSP26 mRNA (PMID 34015484)
- [Benzo(a)pyrene co-treated with the compound] results in decreased expression of DUSP28 mRNA (PMID 34015484)
- [Benzo(a)pyrene co-treated with the compound] results in increased expression of DUSP29 mRNA (PMID 34015484)
- [Benzo(a)pyrene co-treated with the compound] results in increased expression of DUSP6 mRNA (PMID 34015484)
- [Benzo(a)pyrene co-treated with the compound] results in increased expression of DYNLT1 mRNA (PMID 34015484)
- [Benzo(a)pyrene co-treated with the compound] results in increased expression of DYRK3 mRNA (PMID 34015484)
- [Benzo(a)pyrene co-treated with the compound] results in increased expression of ECE2 mRNA (PMID 34015484)
- [Benzo(a)pyrene co-treated with the compound] results in decreased expression of EEF2K mRNA (PMID 34015484)
- [Benzo(a)pyrene co-treated with the compound] results in increased expression of EFCC1 mRNA (PMID 34015484)
- [Benzo(a)pyrene co-treated with the compound] results in increased expression of EFNA1 mRNA (PMID 34015484)
- [Benzo(a)pyrene co-treated with the compound] results in increased expression of EGFR mRNA (PMID 34015484)
- [Benzo(a)pyrene co-treated with the compound] results in decreased expression of EID3 mRNA (PMID 34015484)
- [Benzo(a)pyrene co-treated with the compound] results in decreased expression of EIF2AK4 mRNA (PMID 34015484)
- [Benzo(a)pyrene co-treated with the compound] results in decreased expression of EIF4EBP2 mRNA (PMID 34015484)
- [Benzo(a)pyrene co-treated with the compound] results in decreased expression of EIF4EBP3 mRNA (PMID 34015484)
- [Benzo(a)pyrene co-treated with the compound] results in decreased expression of ELMO3 mRNA (PMID 34015484)
- [Benzo(a)pyrene co-treated with the compound] results in increased expression of EMILIN2 mRNA (PMID 34015484)
- [Benzo(a)pyrene co-treated with the compound] results in increased expression of EML6 mRNA (PMID 34015484)
- [Benzo(a)pyrene co-treated with the compound] results in decreased expression of EMP3 mRNA (PMID 34015484)
- [Benzo(a)pyrene co-treated with the compound] results in decreased expression of ENO3 mRNA (PMID 34015484)
- [Benzo(a)pyrene co-treated with the compound] results in increased expression of ENPP6 mRNA (PMID 34015484)
- [Benzo(a)pyrene co-treated with the compound] results in decreased expression of ENTPD1 mRNA (PMID 34015484)
- [Benzo(a)pyrene co-treated with the compound] results in decreased expression of EPB41L5 mRNA (PMID 34015484)
- [Benzo(a)pyrene co-treated with the compound] results in increased expression of EPC2 mRNA (PMID 34015484)
- [Benzo(a)pyrene co-treated with the compound] results in increased expression of EPO mRNA (PMID 34015484)
- [Benzo(a)pyrene co-treated with the compound] results in decreased expression of EPS15 mRNA (PMID 34015484)
- [Benzo(a)pyrene co-treated with the compound] results in decreased expression of EPS8 mRNA (PMID 34015484)
- [Benzo(a)pyrene co-treated with the compound] results in decreased expression of ERBB2 mRNA (PMID 34015484)
- [Benzo(a)pyrene co-treated with the compound] results in decreased expression of ERBB4 mRNA (PMID 34015484)
- [Benzo(a)pyrene co-treated with the compound] results in decreased expression of ERCC1 mRNA (PMID 34015484)
- [Benzo(a)pyrene co-treated with the compound] results in increased expression of ERG28 mRNA (PMID 34015484)
- [Benzo(a)pyrene co-treated with the compound] results in increased expression of ERRFI1 mRNA (PMID 34015484)
- [Benzo(a)pyrene co-treated with the compound] results in increased expression of ESPNL mRNA (PMID 34015484)
- [Benzo(a)pyrene co-treated with the compound] results in increased expression of ESR1 mRNA (PMID 34015484)
- [Benzo(a)pyrene co-treated with the compound] results in decreased expression of ESRP2 mRNA (PMID 34015484)
- [Benzo(a)pyrene co-treated with the compound] results in decreased expression of ESYT1 mRNA (PMID 34015484)
- [Benzo(a)pyrene co-treated with the compound] results in decreased expression of ETNK1 mRNA (PMID 34015484)
- [Benzo(a)pyrene co-treated with the compound] results in increased expression of ETV4 mRNA (PMID 34015484)
- [Benzo(a)pyrene co-treated with the compound] results in decreased expression of EVC mRNA (PMID 34015484)
- [Benzo(a)pyrene co-treated with the compound] results in increased expression of EXOC3L1 mRNA (PMID 34015484)
- [Benzo(a)pyrene co-treated with the compound] results in decreased expression of EXOC3L4 mRNA (PMID 34015484)
- [Benzo(a)pyrene co-treated with the compound] results in decreased expression of EXOC6 mRNA (PMID 34015484)
- [Benzo(a)pyrene co-treated with the compound] results in increased expression of EXT1 mRNA (PMID 34015484)
- [Benzo(a)pyrene co-treated with the compound] results in decreased expression of FA2H mRNA (PMID 34015484)
- [Benzo(a)pyrene co-treated with the compound] results in increased expression of FADS3 mRNA (PMID 34015484)
- [Benzo(a)pyrene co-treated with the compound] results in decreased expression of FAIM2 mRNA (PMID 34015484)
- [Benzo(a)pyrene co-treated with the compound] results in decreased expression of FAM107A mRNA (PMID 34015484)
- [Benzo(a)pyrene co-treated with the compound] results in decreased expression of FAM111B mRNA (PMID 34015484)
- [Benzo(a)pyrene co-treated with the compound] results in increased expression of FAM13C mRNA (PMID 34015484)
- [Benzo(a)pyrene co-treated with the compound] results in decreased expression of FAM171A2 mRNA (PMID 34015484)
- [Benzo(a)pyrene co-treated with the compound] results in decreased expression of FAM174B mRNA (PMID 34015484)
- [Benzo(a)pyrene co-treated with the compound] results in decreased expression of FAM20A mRNA (PMID 34015484)
- [Benzo(a)pyrene co-treated with the compound] results in decreased expression of FAM219A mRNA (PMID 34015484)
- [Benzo(a)pyrene co-treated with the compound] results in increased expression of FAM46B mRNA (PMID 34015484)
- [Benzo(a)pyrene co-treated with the compound] results in decreased expression of FAM83E mRNA (PMID 34015484)
- [Benzo(a)pyrene co-treated with the compound] results in increased expression of FANCD2 mRNA (PMID 34015484)
- [Benzo(a)pyrene co-treated with the compound] results in increased expression of FANCI mRNA (PMID 34015484)
- [Benzo(a)pyrene co-treated with the compound] results in decreased expression of FBN1 mRNA (PMID 34015484)
- [Benzo(a)pyrene co-treated with the compound] results in increased expression of FBN2 mRNA (PMID 34015484)
- [Benzo(a)pyrene co-treated with the compound] results in decreased expression of FBXO18 mRNA (PMID 34015484)
- [Benzo(a)pyrene co-treated with the compound] results in increased expression of FBXO31 mRNA (PMID 34015484)
- [Benzo(a)pyrene co-treated with the compound] results in increased expression of FBXO40 mRNA (PMID 34015484)
- [Benzo(a)pyrene co-treated with the compound] results in increased expression of FEM1B mRNA (PMID 34015484)
- [Benzo(a)pyrene co-treated with the compound] results in increased expression of FES mRNA (PMID 34015484)
- [Benzo(a)pyrene co-treated with the compound] results in decreased expression of FEZ2 mRNA (PMID 34015484)
- [Benzo(a)pyrene co-treated with the compound] results in decreased expression of FGF13 mRNA (PMID 34015484)
- [Benzo(a)pyrene co-treated with the compound] results in increased expression of FGF6 mRNA (PMID 34015484)
- [Benzo(a)pyrene co-treated with the compound] results in increased expression of FGF7 mRNA (PMID 34015484)
- [Benzo(a)pyrene co-treated with the compound] results in decreased expression of FGFR1 mRNA (PMID 34015484)
- [Benzo(a)pyrene co-treated with the compound] results in decreased expression of FGL2 mRNA (PMID 34015484)
- [Benzo(a)pyrene co-treated with the compound] results in increased expression of FH mRNA (PMID 34015484)
- [Benzo(a)pyrene co-treated with the compound] results in increased expression of FHOD3 mRNA (PMID 34015484)
- [Benzo(a)pyrene co-treated with the compound] results in decreased expression of FILIP1 mRNA (PMID 34015484)
- [Benzo(a)pyrene co-treated with the compound] results in increased expression of FILIP1L mRNA (PMID 34015484)
- [Benzo(a)pyrene co-treated with the compound] results in increased expression of FITM1 mRNA (PMID 34015484)
- [Benzo(a)pyrene co-treated with the compound] results in decreased expression of FKBP10 mRNA (PMID 34015484)
- [Benzo(a)pyrene co-treated with the compound] results in decreased expression of FKBP5 mRNA (PMID 34015484)
- [Benzo(a)pyrene co-treated with the compound] results in decreased expression of FLVCR2 mRNA (PMID 34015484)
- [Benzo(a)pyrene co-treated with the compound] affects the expression of FN1 mRNA (PMID 34015484)
- [Benzo(a)pyrene co-treated with the compound] results in decreased expression of FNDC3A mRNA (PMID 34015484)
- [Benzo(a)pyrene co-treated with the compound] results in decreased expression of FOCAD mRNA (PMID 34015484)
- [Benzo(a)pyrene co-treated with the compound] results in increased expression of FOXB1 mRNA (PMID 34015484)
- [Benzo(a)pyrene co-treated with the compound] results in decreased expression of FOXN2 mRNA (PMID 34015484)
- [Benzo(a)pyrene co-treated with the compound] results in increased expression of FOXO1 mRNA (PMID 34015484)
- [Benzo(a)pyrene co-treated with the compound] results in decreased expression of FOXO3 mRNA (PMID 34015484)
- [Benzo(a)pyrene co-treated with the compound] results in decreased expression of FOXRED2 mRNA (PMID 34015484)
- [Benzo(a)pyrene co-treated with the compound] results in increased expression of FST mRNA (PMID 34015484)
- [Benzo(a)pyrene co-treated with the compound] results in decreased expression of FURIN mRNA (PMID 34015484)
- [Benzo(a)pyrene co-treated with the compound] results in decreased expression of FYN mRNA (PMID 34015484)
- [Benzo(a)pyrene co-treated with the compound] results in decreased expression of FZD8 mRNA (PMID 34015484)
- [Benzo(a)pyrene co-treated with the compound] results in decreased expression of G2E3 mRNA (PMID 34015484)
- [Benzo(a)pyrene co-treated with the compound] results in decreased expression of G6PC1 mRNA (PMID 34015484)
- [Benzo(a)pyrene co-treated with the compound] results in increased expression of GAB4 mRNA (PMID 34015484)
- [Benzo(a)pyrene co-treated with the compound] results in increased expression of GABRB2 mRNA (PMID 34015484)
- [Benzo(a)pyrene co-treated with the compound] results in increased expression of GADD45G mRNA (PMID 34015484)
- [Benzo(a)pyrene co-treated with the compound] results in increased expression of GALNT14 mRNA (PMID 34015484)
- [Benzo(a)pyrene co-treated with the compound] results in decreased expression of GALNT16 mRNA (PMID 34015484)
- [Benzo(a)pyrene co-treated with the compound] results in decreased expression of GAS1 mRNA (PMID 34015484)
- [Benzo(a)pyrene co-treated with the compound] results in decreased expression of GCGR mRNA (PMID 34015484)
- [Benzo(a)pyrene co-treated with the compound] results in increased expression of GCH1 mRNA (PMID 34015484)
- [Benzo(a)pyrene co-treated with the compound] results in increased expression of GDE1 mRNA (PMID 34015484)
- [Benzo(a)pyrene co-treated with the compound] results in increased expression of GFPT2 mRNA (PMID 34015484)
- [Benzo(a)pyrene co-treated with the compound] results in decreased expression of GGA2 mRNA (PMID 34015484)
- [Benzo(a)pyrene co-treated with the compound] results in decreased expression of GGACT mRNA (PMID 34015484)
- [Benzo(a)pyrene co-treated with the compound] results in increased expression of GGT5 mRNA (PMID 34015484)
- [Benzo(a)pyrene co-treated with the compound] results in increased expression of GJA5 mRNA (PMID 34015484)
- [Benzo(a)pyrene co-treated with the compound] results in decreased expression of GJB6 mRNA (PMID 34015484)
- [Benzo(a)pyrene co-treated with the compound] results in increased expression of GLS mRNA (PMID 34015484)
- [Benzo(a)pyrene co-treated with the compound] results in decreased expression of GLS2 mRNA (PMID 34015484)
- [Benzo(a)pyrene co-treated with the compound] results in decreased expression of GLTPD2 mRNA (PMID 34015484)
- [Benzo(a)pyrene co-treated with the compound] results in decreased expression of GLYAT mRNA (PMID 34015484)
- [Benzo(a)pyrene co-treated with the compound] results in decreased expression of GLYCTK mRNA (PMID 34015484)
- [Benzo(a)pyrene co-treated with the compound] results in increased expression of GMEB1 mRNA (PMID 34015484)
- [Benzo(a)pyrene co-treated with the compound] results in decreased expression of GNAI3 mRNA (PMID 34015484)
- [Benzo(a)pyrene co-treated with the compound] results in decreased expression of GOLT1A mRNA (PMID 34015484)
- [Benzo(a)pyrene co-treated with the compound] results in decreased expression of GOT1 mRNA (PMID 34015484)
- [Benzo(a)pyrene co-treated with the compound] results in decreased expression of GPAT3 mRNA (PMID 34015484)
- [Benzo(a)pyrene co-treated with the compound] results in increased expression of GPC1 mRNA (PMID 34015484)
- [Benzo(a)pyrene co-treated with the compound] results in decreased expression of GPC4 mRNA (PMID 34015484)
- [Benzo(a)pyrene co-treated with the compound] results in increased expression of GPR156 mRNA (PMID 34015484)
- [Benzo(a)pyrene co-treated with the compound] results in increased expression of GPR78 mRNA (PMID 34015484)
- [Benzo(a)pyrene co-treated with the compound] results in decreased expression of GPSM2 mRNA (PMID 34015484)
- [Benzo(a)pyrene co-treated with the compound] results in decreased expression of GPX2 mRNA (PMID 34015484)
- [Benzo(a)pyrene co-treated with the compound] results in decreased expression of GRAMD2A mRNA (PMID 34015484)
- [Benzo(a)pyrene co-treated with the compound] results in decreased expression of GRAMD2B mRNA (PMID 34015484)
- [Benzo(a)pyrene co-treated with the compound] results in decreased expression of GREB1L mRNA (PMID 34015484)
- [Benzo(a)pyrene co-treated with the compound] results in increased expression of GREM1 mRNA (PMID 34015484)
- [Benzo(a)pyrene co-treated with the compound] results in decreased expression of GRM3 mRNA (PMID 34015484)
- [Benzo(a)pyrene co-treated with the compound] results in decreased expression of GRM4 mRNA (PMID 34015484)
- [Benzo(a)pyrene co-treated with the compound] results in decreased expression of GSR mRNA (PMID 34015484)
- [Benzo(a)pyrene co-treated with the compound] results in decreased expression of GUCY2C mRNA (PMID 34015484)
- [Benzo(a)pyrene co-treated with the compound] results in decreased expression of GUSB mRNA (PMID 34015484)
- [Benzo(a)pyrene co-treated with the compound] results in increased expression of H2AC21 mRNA (PMID 34015484)
- [Benzo(a)pyrene co-treated with the compound] results in increased expression of H2BC1 mRNA (PMID 34015484)
- [Benzo(a)pyrene co-treated with the compound] results in decreased expression of HCLS1 mRNA (PMID 34015484)
- [Benzo(a)pyrene co-treated with the compound] results in increased expression of HECTD2 mRNA (PMID 34015484)
- [Benzo(a)pyrene co-treated with the compound] results in decreased expression of HECTD4 mRNA (PMID 34015484)
- [Benzo(a)pyrene co-treated with the compound] results in decreased expression of HEMK1 mRNA (PMID 34015484)
- [Benzo(a)pyrene co-treated with the compound] results in decreased expression of HERC1 mRNA (PMID 34015484)
- [Benzo(a)pyrene co-treated with the compound] results in decreased expression of HERC3 mRNA (PMID 34015484)
- [Benzo(a)pyrene co-treated with the compound] results in increased expression of HES1 mRNA (PMID 34015484)
- [Benzo(a)pyrene co-treated with the compound] results in decreased expression of HEXD mRNA (PMID 34015484)
- [Benzo(a)pyrene co-treated with the compound] results in increased expression of HEXIM1 mRNA (PMID 34015484)
- [Benzo(a)pyrene co-treated with the compound] results in decreased expression of HIPK2 mRNA (PMID 34015484)
- [Benzo(a)pyrene co-treated with the compound] results in increased expression of HKDC1 mRNA (PMID 34015484)
- [Benzo(a)pyrene co-treated with the compound] results in increased expression of HMCN1 mRNA (PMID 34015484)
- [Benzo(a)pyrene co-treated with the compound] results in increased expression of HMCN2 mRNA (PMID 34015484)
- [Benzo(a)pyrene co-treated with the compound] results in decreased expression of HMG20B mRNA (PMID 34015484)
- [Benzo(a)pyrene co-treated with the compound] results in increased expression of HMGCR mRNA (PMID 34015484)
- [Benzo(a)pyrene co-treated with the compound] results in increased expression of HMGCS1 mRNA (PMID 34015484)
- [Benzo(a)pyrene co-treated with the compound] results in increased expression of HOOK3 mRNA (PMID 34015484)
- [Benzo(a)pyrene co-treated with the compound] results in decreased expression of HPS1 mRNA (PMID 34015484)
- [Benzo(a)pyrene co-treated with the compound] results in decreased expression of HPS4 mRNA (PMID 34015484)
- [Benzo(a)pyrene co-treated with the compound] results in decreased expression of HRAS mRNA (PMID 34015484)
- [Benzo(a)pyrene co-treated with the compound] results in increased expression of HS3ST6 mRNA (PMID 34015484)
- [Benzo(a)pyrene co-treated with the compound] results in decreased expression of HSD11B1L mRNA (PMID 34015484)

Compound: Ethinyl Estradiol (MeSH D004997)
